The interactions between IIS and endogenous RNAi
Mutual regulation of spermatogenesis-specific Argonaute proteins and Insulin/IGF-1 signaling in aging control. Thomas Liontis, et al. EMBO Rep. 2026 Mar;27(6). PMC13021995, F8

Summary model of the observed interactions between the IIS and the alg-3/4 endogenous RNAi pathways. In the spermatogenic germline (bottom), Insulin-like peptides (ILP) activate DAF-2 receptor. This results in restriction of DAF-16 and SKN-1 nuclear localization and de-repression of alg-3 and alg-4 genes. ALG-3/4 bound to RDE-4-dependent siRNAs initiate the RNAi silencing pathway, repressing genes coding for secreted MSP proteins. When ALG-3/4 is disrupted, it no longer inhibits MSP expression, likely resulting in elevated MSP secretion, inhibition of VAB-1/EphR signaling, and elevated DAF-18/PTEN protein levels in tissues where DAF-16 and SKN-1 are critical for regulation of longevity program genes. This DAF-18 elevation in alg-3/4(-) is thought to ultimately contribute to enhanced suppression of IIS in a weak partial loss-of-function age-1 mutant and lifespan extension
